Betaine biosynthesis via choline pathway in Escherichia coli O157:H7 (strain EC4115 / EHEC)

Class: Amine and polyamine biosynthesis

Regulator: HTH-type transcriptional regulator BetI, gene betI (ECH74115_0375), UniProt B5Z1R2
  Function: Repressor involved in the biosynthesis of the osmoprotectant glycine betaine. It represses transcription of the choline transporter BetT and the genes of BetAB involved in the synthesis of glycine betaine (By similarity).

Sub-pathway: betaine aldehyde from choline (cytochrome c reductase route)
Step 1 of 1: Oxygen-dependent choline dehydrogenase, gene betA (ECH74115_0373), UniProt B5Z1R0, EC 1.1.99.1, 1.2.1.8
  choline + A = betaine aldehyde + AH2 [RHEA:17433]
  betaine aldehyde + NAD(+) + H2O = glycine betaine + NADH + 2 H(+) [RHEA:15305]
  Cofactors: FAD
  Function: Involved in the biosynthesis of the osmoprotectant glycine betaine. Catalyzes the oxidation of choline to betaine aldehyde and betaine aldehyde to glycine betaine at the same rate.
  Evidence for the pathway: by sequence model

Sub-pathway: betaine from betaine aldehyde
Step 1 of 1: Betaine aldehyde dehydrogenase, gene betB (ECH74115_0374), UniProt B5Z1R1, EC 1.2.1.8
  betaine aldehyde + NAD(+) + H2O => glycine betaine + NADH + 2 H(+) [RHEA:15305]
  Cofactors: K(+)
  Function: Involved in the biosynthesis of the osmoprotectant glycine betaine. Catalyzes the irreversible oxidation of betaine aldehyde to the corresponding acid.
  Evidence for the pathway: by sequence model
